A compound

Properties
  Formula: C36H54O2
  Exact mass: 518.4124
  Mol weight: 518.81

Reactions
  2-Hexaprenylphenol + Oxygen + NADPH <=> this compound + NADP+ + H2O (R04980, EC 1.14.13.-)
  this compound + S-Adenosyl-L-methionine <=> 2-Hexaprenyl-6-methoxyphenol + S-Adenosyl-L-homocysteine (R04981, EC 2.1.1.-)

Name of this compound: 2-Hexaprenyl-6-hydroxyphenol
KEGG compound C05801
Also called: 3-Hexaprenylcatechol

Comment
  3-Polyprenylcatechol

Cross-references
  PubChem: 8096
  ChEBI: 1107
  NIKKAJI: J2.759.729G
